Plasma membrane calcium-transporting ATPase 3 (gene ATP2B3, UniProt Q16720, HMDBP01152, locus Xq28); also called PMCA3, Plasma membrane calcium ATPase isoform 3, Plasma membrane calcium pump isoform 3

Organism: Homo sapiens
EC: 7.2.2.10
Location: Cell membrane; Multi-pass membrane protein
General function: Involved in ATP binding
Specific function: This magnesium-dependent enzyme catalyzes the hydrolysis of ATP coupled with the transport of calcium out of the cell.
Domains: Hydrolase (PF00702), E1-E2_ATPase (PF00122), ATP_Ca_trans_C (PF12424), Cation_ATPase_C (PF00689), Cation_ATPase_N (PF00690)

Pathways:
Calcium signaling pathway (map04020); Pancreatic secretion (map04972); Salivary secretion (map04970)

Associated metabolites:
Calcium; Magnesium; Adenosine triphosphate; ADP; Phosphate; Water

Gene Ontology:
Biological process: blood coagulation; ATP biosynthetic process
Cellular component: plasma membrane; integral to membrane
Component: membrane; cell part
Function: hydrolase activity, acting on acid anhydrides, catalyzing transmembrane movement of substances; calcium-transporting atpase activity; calcium ion transmembrane transporter activity; transporter activity; hydrolase activity, acting on acid anhydrides; binding; di-, tri-valent inorganic cation transmembrane transporter activity; atpase activity, coupled to transmembrane movement of ions, phosphorylative mechanism; atpase activity, coupled to transmembrane movement of ions; inorganic cation transmembrane transporter activity; cation transmembrane transporter activity; ion transmembrane transporter activity; transmembrane transporter activity; substrate-specific transmembrane transporter activity; nucleoside binding; purine nucleoside binding; adenyl nucleotide binding; adenyl ribonucleotide binding; atp binding; hydrolase activity; catalytic activity
Molecular function: metal ion binding; ATP binding; calcium-transporting ATPase activity
Process: atp biosynthetic process; di-, tri-valent inorganic cation transport; metabolic process; calcium ion transport; divalent metal ion transport; nucleobase, nucleoside, nucleotide and nucleic acid metabolic process; nucleobase, nucleoside and nucleotide metabolic process; nucleoside phosphate metabolic process; nucleotide metabolic process; nitrogen compound metabolic process; cation transport; purine nucleotide metabolic process; purine nucleotide biosynthetic process; purine nucleoside triphosphate biosynthetic process; purine ribonucleoside triphosphate biosynthetic process; establishment of localization; transport; cellular nitrogen compound metabolic process; ion transport

References:
PMID 15772651, PMID 10854409, PMID 8765088, PMID 8187550, PMID 8245032, PMID 7989379